# hsa-miR-19b-2-5p

Organism: Homo sapiens
Source: DIANA-TarBase

Experimentally supported targets (28):
- CDR2 (cerebellar degeneration related protein 2)
- CNIH1 (cornichon family member 1)
- COX6B1 (cytochrome c oxidase subunit 6B1)
- FOXK2 (forkhead box K2)
- GPD2 (glycerol-3-phosphate dehydrogenase 2)
- IRF4 (interferon regulatory factor 4)
- KIAA1586 (KIAA1586)
- KLHL15 (kelch like family member 15)
- LONRF1 (LON peptidase N-terminal domain and ring finger 1)
- LRP12 (LDL receptor related protein 12)
- MEX3C (mex-3 RNA binding family member C)
- MYCBP (MYC binding protein)
- NFE2L2 (NFE2 like bZIP transcription factor 2)
- NUSAP1 (nucleolar and spindle associated protein 1)
- PELI1 (pellino E3 ubiquitin protein ligase 1)
- PICALM (phosphatidylinositol binding clathrin assembly protein)
- PLPP1 (phospholipid phosphatase 1)
- RPS6KB1 (ribosomal protein S6 kinase B1)
- SECISBP2L (SECIS binding protein 2 like)
- SIK2 (salt inducible kinase 2)
- SKP1 (S-phase kinase associated protein 1)
- SMAD5 (SMAD family member 5)
- SPEN (spen family transcriptional repressor)
- TMEM181 (transmembrane protein 181)
- YIPF4 (Yip1 domain family member 4)
- ZFYVE9 (zinc finger FYVE-type containing 9)
- ZNF664 (zinc finger protein 664)
- ZNF780B (zinc finger protein 780B)
